Histone-lysine N-methyltransferase complex, SET1A variant
Organism: Homo sapiens
Complex Portal accession: CPX-7110
Also called: Set1/Ash2 histone methyltransferase complex; Set1A histone methyltransferase complex

Histone lysine methyltransferase complex which methylates lysine-4 on the histone H3 tail at important regulatory regions in the genome and thus modulates chromatin structures and DNA accessibility. Distinct H3K4 methylation states are recognized by chromatin reader modules leading to specific transcription outcomes.

Properties: The SETD1A SET domain adopts a conformation that is inefficient in catalysis, but interaction with the WDR5-RBBP5-ASH2L module results in a conformational change which enhances enzymatic activity. DPY30 functions through ASH2L intrinsically disordered regions to stabilize ASH2L-nucleosome core particle (NCP) interactions and restrict the rotational dynamics of the complex on the NCP. HCFC1/2 subunits may be mutually exclusive in individual complexes. May also include OGT (O15294).

Gene Ontology: histone methyltransferase activity (H3-K4 specific) (GO:0042800); nucleosome binding (GO:0031491); Set1C/COMPASS complex (GO:0048188)

Components:
- SETD1A (Histone-lysine N-methyltransferase SETD1A, UniProt O15047), 1 copy
- HCFC1 (Host cell factor 1, UniProt P51610)
- WDR5 (WD repeat-containing protein 5, UniProt P61964), 1 copy
- RBBP5 (Retinoblastoma-binding protein 5, UniProt Q15291), 1 copy
- WDR82 (WD repeat-containing protein 82, UniProt Q6UXN9)
- DPY30 (Protein dpy-30 homolog, UniProt Q9C005), 2 copies
- CXXC1 (CXXC-type zinc finger protein 1, UniProt Q9P0U4)
- ASH2L (Set1/Ash2 histone methyltransferase complex subunit ASH2, UniProt Q9UBL3), 1 copy
- HCFC2 (Host cell factor 2, UniProt Q9Y5Z7)

Disease: Epilepsy, early-onset, with or without developmental delay [EFO:0010739]: early-onset epilepsy with or without developmental delay (EPEDD) is an autosomal dominant neurologic disorder characterized by the onset of generalized tonic-clonic seizures in the first days, months, or years of life. The severity is highly variable: some patients have normal psychomotor development and normal brain imaging, whereas others may show developmental delay associated with abnormalities on brain imaging.
EC: 2.1.1.354
Rhea reactions: RHEA:60260
PDB structures: 4ewr, 3uvn, 4RIQ
hu.MAP: huMAP3_02698.1
Evidence: biological system reconstruction evidence based on inference from background scientific knowledge used in manual assertion (ECO:0005547)
References: PMID 12670868, PMID 22266653, PMID 31804488, PMID 23508102, PMID 25998713, PMID 26886794